Candidate Homo sapiens genes, from OCR of the figure and alias matching: KCNJ11, BIRC2, HAX1, RELB, NFKB1, BIRC3, NFKB2, REL, RELA

Caption: In the steady state, cIAPs lead to poly-ubiquitination and proteasomal degradation of NIK via their RING domain together with TRAF2 and TRAF3. The degradation of NIK results in the suppression of the non-canonical NF-κB signaling pathway. Binding of HAX1 to the cIAPs results in the auto-ubiquitination and proteasomal degradation of cIAPs. Consequently, reduced cIAP levels leads to the stabilization of NIK, which induces activation of the non-canonical NF-κB signaling pathway.
Paper: HAX1 regulates E3 ubiquitin ligase activity of cIAPs by promoting their dimerization. Jin Sun Choi, et al. Oncotarget. 2014 Oct;5(20):10084-10099. PMC4259407, Figure 7
Pathway figure: HAX1 regulates E3 ubiquitin ligase activity of cIAPs by promoting their dimerization
